Pathway figure: PI3K-Akt-mTOR pathway
Paper: The Complexity of Targeting PI3K-Akt-mTOR Signalling in Human Acute Myeloid Leukaemia: The Importance of Leukemic Cell Heterogeneity, Neighbouring Mesenchymal Stem Cells and Immunocompetent Cells. Annette K. Brenner, et al. Molecules. 2016 Nov;21(11):1512. PMC6273124, F1
Possible Homo sapiens genes, matched automatically to the figure's text: PDK1, PTEN, TSC1, TSC2

Caption: The PI3K-Akt-mTOR pathway. Signalling through this pathway can be initiated through growth factor ligation of specific receptors. PI3K is then activated which leads to formation of PIP3 that activates/phosphorylates Akt. PTEN has PI3K-opposing effect on the equilibrium between PIP2 and PIP3, thereby inhibiting activation of Akt and its downstream partners. Final activation of Akt is mediated by PDK-1 and mTORC2. mTORC1 is activated by Akt, and is inhibited by rapamycin, AMPK and the TSC1/TSC2 complex. Akt is a negative regulator of the latter. Green colour indicates inhibitory activity, red colour indicates activation of signalling through the pathway.
